# SH2D1A mutation
KEGG variant 4068v1, Homo sapiens
Type: Loss of function
Gene: SH2D1A  SH2 domain containing 1A

## Variations
* mutations; OmimVar: 300490

## Networks
* IgSF CAM signaling (nt06546)

## Diseases
* X-linked lymphoproliferative syndrome (H01969)

## References
* Li J et al. X-linked lymphoproliferative disease type 1: a clinical and genetic update. Front Immunol 16:1620327 (2025) PMID:40574867
